Curated chemical-gene interactions, Comparative Toxicogenomics Database
Organism: Bos taurus

Interactions in context:
- the compound inhibits the reaction [[PNP protein co-treated with Dithiothreitol co-treated with Inosine] results in increased reduction of arsenic acid] (PMID 12388830)

Compound: 9-deaza-9-(3-thienylmethyl)guanine (MeSH C076778)
